# Tobicillin (JAN/INN)
KEGG drug D01214

Properties
* Formula: C27H30N2O6S
* Exact mass: 510.1825
* Mol weight: 510.60

Efficacy
* Antibacterial, Cell wall biosynthesis inhibitor

Targets
* penicillin binding protein

Pathways of the targets
* Peptidoglycan biosynthesis (ko00550)

Interactions
* Drug interaction

Class
* Antibacterial
* DG01710  beta-Lactam antibiotic
* DG01713  Penicillin skeleton group
* DG01480  Penicillin

Classification
* Drug groups > Antibacterial > DG01710  beta-Lactam antibiotic > DG01713  Penicillin skeleton group > DG01480  Penicillin
* Antimicrobials > Antibacterials > Cell wall biosynthesis inhibitor, beta-lactam > Other penicillin

Comment
* beta-Lactam, penicillin

Cross-references
* CAS: 151287-22-8
* PubChem: 7848277
* ChEBI: 32235
* LigandBox: D01214
